Organism: Saccharomyces cerevisiae S288C
Assembly: Heterodimer

Components:
PHO85 (Cyclin-dependent protein kinase PHO85, UniProt P17157), 1 copy
PCL7 (PHO85 cyclin-7, UniProt P40186), 1 copy

EC: 2.7.11.22
Rhea reactions: RHEA:46608, RHEA:17989
Evidence: physical interaction evidence used in manual assertion (ECO:0000353); intact:EBI-1150936

Complex: PCL7-PHO85 kinase complex
Complex Portal accession: CPX-1690

Cyclin-dependent protein kinase that phosphorylates and inactivates GLC8 (P41818), which then modulates GLC7 type-1 protein phosphatases (P38229), thus controlling glycogen phosphorylase and glycogen synthase activities in response to nutrient availability.

Gene Ontology: regulation of glycogen biosynthetic process (GO:0005979); cyclin-dependent protein kinase holoenzyme complex (GO:0000307); cyclin-dependent protein serine/threonine kinase activity (GO:0004693)